Caption: (a) Valanimycin biosynthetic gene cluster of S. viridifaciens MG456-hF10. Black arrows indicate approximate locations of VlmI binding sites. (b) Biosynthetic pathway for valanimycin in S. viridifaciens MG456-hF10, showing structures of the primary precursors l-valine and l-serine and structures of known intermediates.
Paper: Regulation of valanimycin biosynthesis in Streptomyces viridifaciens: characterization of VlmI as a Streptomyces antibiotic regulatory protein (SARP). Ram P. Garg, et al. Microbiology. 2010 Feb;156(Pt 2):472-483. PMC2890085, F1
Pathway figure: Valanimycin biosynthetic gene cluster of S
